Regulatory network controlling SE induction in which the auxin-related epigenetic processes play a central role
Epigenetic Regulation of Auxin-Induced Somatic Embryogenesis in Plants. Barbara Wójcikowska, et al. Int J Mol Sci. 2020 Apr;21(7):2307. PMC7177879, F2

The regulatory network controlling SE induction in which the auxin-related epigenetic processes play a central role. A number of auxin-related miRNAs orchestrate the explant cell transcriptome towards embryogenic transition through regulation of auxin perception (miR393), biosynthesis (miR396 and miR165/166), and signaling (miR160, mi167, and miR390). The SE-involved miRNAs control embryogenic induction by targeting the TF genes with a key regulatory function in embryonic development including the LEC1, LEC2, and FUS3 of the LEC group; BBM (PLTs); AGL15 and WOXs (WOX5) genes; and a number of ARFs involved in the auxin-signaling pathway. The miRNAs controlling auxin perception, biosynthesis, and signaling are indicated by the grey, green and yellow boxes, respectively. The key TFs are marked in red including the genes of the LEC group, which are distinguished by red-framed boxes. Arrows and circle-shaped ends show the activation or repression of gene expression, respectively. Solid vs. dashed lines refer to the experimentally validated and suggested regulatory interactions that operate during SE, respectively [,,,,,,]. (2,4-D) 2,4-dichlorophenoxyacetic acid; (AFBs) AUXIN F-BOX PROTEINs; (AGL15) AGAMOUS-LIKE15; (ARF) AUXIN RESPONSE FACTOR; (Aux/IAA) AUXIN/INDOLE-3-ACETIC ACID; (BBM) BABY BOOM; (FUS3) FUSCA3; (GRFs) GROWTH-REGULATING FACTORs; (LEC1,2) LEAFY COTYLEDON1,2; (miR) microRNA; (PHB) PHABULOSA; (PHV) PHAVOLUTA; (PLT) PLETHORA; (TAA1) TRYPTOPHAN AMINOTRANSFERASE OF ARABIDOPSIS1; (TIR1) TRANSPORT INHIBITOR1; (TPL) TOPLESS; (TPR) TOPLESS RELATED; (WOX) WUSCHEL-RELATED HOMEOBOX; (WUS) WUSCHEL; (YUC) YUCCA.

Candidate Homo sapiens genes, from OCR of the figure and alias matching: ARF6, ARF5, ARF3, TPR
